# putative ABC transport system permease protein
KEGG ortholog K11636
Symbol: yxdM

## Pathways
  Two-component system (map02020)

## Functional classification
  KEGG Orthology (KO) > Brite Hierarchies > Protein families: signaling and cellular processes > Transporters
  Transporters > ABC transporters, prokaryotic type > ABC-2 type and other transporters > Uncharacterized ABC transporter

## Genes in model organisms
  Bacillus subtilis subsp. subtilis 168: yxdM

## Cross-references
  COG: COG0577
  TC: 3.A.1.134.6

## References
  Pietiainen M et al. Cationic antimicrobial peptides elicit a complex stress response in Bacillus subtilis that involves ECF-type sigma factors and two-component signal transduction systems. Microbiology 151:1577-92 (2005) PMID:15870467 [Bacillus]
